Key organelles and proteins involved in cellular Cu homeostasis
Copper signaling in the mammalian nervous system: synaptic effects. ED Gaier, et al. J Neurosci Res. ;91(1):2-19. PMC3926505, F1

Key organelles and proteins involved in cellular Cu homeostasis. (Left) Cu enters cells through the Cu-specific transporter CTR1. Intracellular Cu is buffered by metallothioneins. Designated Cu chaperones deliver Cu to specific cuproenzymes in their respective organelles. Cox17 delivers Cu to COX in mitochondria. SOD1 is the only cytosolic cuproenzyme and receives Cu through CCS. Atox-1 delivers Cu to an ATPase (ATP7A or ATP7B) that transport Cu into the secretory pathway (Right). Cu is present in secretory granules along with cuproenzymes like DβM, extracellular SOD3 and PAM. Based on the localization of ATP7A and ATP7B, Cu is also present in constitutive vesicles and in endocytic compartments. APP and BDNF are also part of the secretory pathway in neurons (see ,). Abbreviations: APP, amyloid precursor protein; Atox-1, antioxidant-1 (a.k.a. HAH1); ATP7A, Menkes disease protein; CCS, Cu chaperone for SOD1; COX, cytochrome c oxidase; Cox17, Cu chaperone for COX; CTR1, Cu transporter 1; DβM, dopamine β-monooxygenase; ER, endoplasmic reticulum; LDCV, large dense-core vesicle; PAM, peptidylglycine α-amidating monooxygenase; SOD1, superoxide dismutase 1; SOD3, superoxide dismutase 3; TGN, trans Golgi network.

Candidate Homo sapiens genes, from OCR of the figure and alias matching: ATP7A, APP, COX17, BDNF, CCS, SOD1, ATOX1, PAM, SOD3
